ATF2: innate immunity interactions
Curated in InnateDB. Organism: Homo sapiens.

APP physically associates with ATF2 (physical association). protein array, PMID 21832049
ATF2 (CREB) physically associates with the YWHAZ gene (physical association). chromatin immunoprecipitation assay, epithelial cell, uterine cervix, PMID 24690670
ATF2 (CREB) physically associates with the YWHAZ gene (physical association). electrophoretic mobility supershift assay, PMID 24690670
ATF2 (CREB) physically associates with the YWHAZ gene (physical association). pull down, PMID 24690670
ATF2 physically associates with PLA2G4C promoter (physical association; PLA2G4C DNA). chromatin immunoprecipitation assay, bronchial epithelial cell line, PMID 22082005
ATF2 physically associates with the YTHDC2 promoter (physical association; YTHDC2 DNA). chromatin immunoprecipitation assay, hepatocyte, hepatoma cell, PMID 24269672